Candidate Homo sapiens genes, from OCR of the figure and alias matching: AGO2, MMP14, MMP16, EZH2, KLF2, NKD2

Caption: Underlying molecular mechanisms of ZFAS1 in multiple human cancers. A, ZFAS1 functioned as a ceRNA to directly interacted with miR‐150 to increase the expression of ZEB1, MMP14, MMP16, and SP1. B, silencing ZFAS1 could decrease the expression of CDK1 by competing for miR‐590‐3p. C, ZFAS1 may act as a ceRNA to upregulate the expression of BMI1 by competitively binding miR‐200b/c. D, After Silencing ZFAS1, the expression levels of mesenchymal markers, including MMP2, MMP9, N‐cadherin, Integrin β1, ZEB1, Twist, and Snail, were markedly downregulated, while the expression of epithelial markers including E‐cadherin and ZO1 significantly upregulated. E, ZFAS1 could regulate the expression of Hes‐1 and NICD to activate Notch signalling pathway. F, decreased ZFAS1 contributed to cell‐cycle arrest and inducement of apoptosis by reducing the expression of p53 and cyclin B1 and promoting PARP cleavage. G, ZFAS1 could simultaneously interact with EZH2 and LSD1/CoREST to inhibit KLF2 and NKD2 transcription. H, SP1 could activate the expression of ZFAS1
Paper: ZFAS1: A novel vital oncogenic lncRNA in multiple human cancers. Anbang He, et al. Cell Prolif. 2019 Jan;52(1):e12513. PMC6430496, F2
Pathway figure: Underlying molecular mechanisms of ZFAS1 in multiple human cancers
